A KEGG ortholog group

Reactions catalysed
3-Oxopregnene-20-carboxyl-CoA + Acceptor <=> 3-Oxo-4,17-pregnadiene-20-carboxyl-CoA + Reduced acceptor (R13472)

Pathways
Steroid degradation (map00984)
Microbial metabolism in diverse environments (map01120)

Name of this ortholog: 3-oxo-4-pregnene-20-carboxyl-CoA dehydrogenase alpha subunit
KEGG ortholog K22821
Symbol: fadE28
EC: 1.3.99.-

Genes in model organisms
Mycobacterium tuberculosis H37Rv: fadE28

Cross-references
COG: COG1960

References
Yang M et al. Unraveling Cholesterol Catabolism in Mycobacterium tuberculosis: ChsE4-ChsE5 alpha2beta2 Acyl-CoA Dehydrogenase Initiates beta-Oxidation of 3-Oxo-cholest-4-en-26-oyl CoA. ACS Infect Dis 1:110-125 (2015) doi:10.1021/id500033m
